Organism: Rattus norvegicus
Source: CORUM
Cell line: brain
Purification: anti bait coimmunoprecipitation; cross-linking studies
Reference: PMID 11931740

Subunits (5):
- Grip1 (glutamate receptor interacting protein 1): Glutamate receptor-interacting protein 1
- Gria3 (glutamate ionotropic receptor AMPA type subunit 3): Glutamate receptor 3
- Ppfia4 (PPFI scaffold protein A4): Liprin-alpha-4
- Ptprf (protein tyrosine phosphatase, receptor type, F): Receptor-type tyrosine-protein phosphatase F
- Gria2 (glutamate ionotropic receptor AMPA type subunit 2): Glutamate receptor 2

Complex: Grip-Glur2/3-liprin-alpha-Lar complex
The authors showed that Liprin-alpha and LAR-RPTPs are enriched at synaptic sites, and interfering with the GRIP-liprin-alpha interaction disrupts the synaptic targeting of AMPA receptors. Since the authors did not specify glutamate receptor-interacting protein, we used isoform Grip1.
Functions: intracellular protein transport; protein targeting; protein transport; plasma membrane; synapse assembly
